Type: protein
Organism: Homo sapiens

Curated causal relations that act on it:
1. GLP2R (Glucagon-like peptide 2 receptor) up-regulates the activity of [this protein] by binding.
  Evidence (PMID 35302493; Homo sapiens, HEK-293A cell; Subtype(s): GoA, GoB; Source: Bouvier, Martemyanov; Cell line: HEK293T (Bouvier, Martemyanov); % of 1' G protein subtype (GproteinDb merged): 85%): This study describes the development and validation of a genetically encoded ebBRET-based biosensor platform allowing live-cell mapping of GPCR-G protein coupling preferences covering 12 heterotrimeric G proteins. Profiling of 100 therapeutically relevant human GPCRs resulted in 1500 pathway-specific concentration-response curves and revealed a great diversity of coupling profiles ranging from exquisite selectivity to broad promiscuity.In our dataset, which is the first using unmodified GPCRs and Gα proteins (except for Gs), 29% of the receptors coupled to only one family, whereas others displayed more promiscuity by coupling to 2, 3, or 4 families (36%, 25%, and 10%, respectively).
  Evidence (PMID 37742189; Homo sapiens, HEK-293A cell; Subtype(s): GoA, GoB; Source: Bouvier, Martemyanov; Cell line: HEK293T (Bouvier, Martemyanov); % of 1' G protein subtype (GproteinDb merged): 85%): Here, we quantitatively measure the enzymatic activity of GPCRs in living cells and reveal the G protein selectivity of 124 GPCRs with the exact rank order of their G protein preference. Using this information, we establish a classification of GPCRs by functional selectivity, discover the existence of a G12/13-coupled receptor, G15-coupled receptors, and a variety of subclasses for Gi/o-, Gq-, and Gs-coupled receptors, culminating in development of the predictive algorithm of G protein selectivity.
2. GPR119 (Glucose-dependent insulinotropic receptor) up-regulates the activity of [this protein] by binding.
  Evidence (PMID 31160049; Homo sapiens, HEK-293A cell; GPCR-Ga dataset): Here we systematically quantified ligand-induced interactions between 148 GPCRs and all 11 unique G alpha subunit C-termini. For each receptor, we probed chimeric G alpha subunit activation via a transforming growth factor-alpha (TGF alpha) shedding response in HEK293 cells lacking endogenous Gq/11- and G12/13- signaling.   We defined positive coupling if any member of the subfamily scored LogRAi ≥ -1 and negative coupling if all of the members scored LogRAi < -1 (Figure 3A-B). ROC analysis gives AUC = 0.78 (Figure S4A) when considering high-confidence known coupling data and suggested a threshold of LogRAi ≥ -1.0 for defining true couplings.   The score associated to this interaction has a LogRAi ≥ -1.0.
3. GPR132 (Probable G protein-coupled receptor 132) up-regulates the activity of [this protein] by binding.
  Evidence (PMID 31160049; Homo sapiens, HEK-293A cell; GPCR-Ga dataset): Here we systematically quantified ligand-induced interactions between 148 GPCRs and all 11 unique G alpha subunit C-termini. For each receptor, we probed chimeric G alpha subunit activation via a transforming growth factor-alpha (TGF alpha) shedding response in HEK293 cells lacking endogenous Gq/11- and G12/13- signaling.   We defined positive coupling if any member of the subfamily scored LogRAi ≥ -1 and negative coupling if all of the members scored LogRAi < -1 (Figure 3A-B). ROC analysis gives AUC = 0.78 (Figure S4A) when considering high-confidence known coupling data and suggested a threshold of LogRAi ≥ -1.0 for defining true couplings.   The score associated to this interaction has a LogRAi ≥ -1.0.
4. GPR17 (Uracil nucleotide/cysteinyl leukotriene receptor) up-regulates the activity of [this protein] by binding.
  Evidence (PMID 31160049; Homo sapiens, HEK-293A cell; GPCR-Ga dataset): Here we systematically quantified ligand-induced interactions between 148 GPCRs and all 11 unique G alpha subunit C-termini. For each receptor, we probed chimeric G alpha subunit activation via a transforming growth factor-alpha (TGF alpha) shedding response in HEK293 cells lacking endogenous Gq/11- and G12/13- signaling.   We defined positive coupling if any member of the subfamily scored LogRAi ≥ -1 and negative coupling if all of the members scored LogRAi < -1 (Figure 3A-B). ROC analysis gives AUC = 0.78 (Figure S4A) when considering high-confidence known coupling data and suggested a threshold of LogRAi ≥ -1.0 for defining true couplings.   The score associated to this interaction has a LogRAi ≥ -1.0.
5. GPR183 (G protein-coupled receptor 183) up-regulates the activity of [this protein] by binding.
  Evidence (PMID 35302493; Homo sapiens, HEK-293A cell; Subtype(s): GoA, GoB; Source: Bouvier; Cell line: HEK293T (Bouvier); % of 1' G protein subtype (GproteinDb merged): 100%): This study describes the development and validation of a genetically encoded ebBRET-based biosensor platform allowing live-cell mapping of GPCR-G protein coupling preferences covering 12 heterotrimeric G proteins. Profiling of 100 therapeutically relevant human GPCRs resulted in 1500 pathway-specific concentration-response curves and revealed a great diversity of coupling profiles ranging from exquisite selectivity to broad promiscuity.In our dataset, which is the first using unmodified GPCRs and Gα proteins (except for Gs), 29% of the receptors coupled to only one family, whereas others displayed more promiscuity by coupling to 2, 3, or 4 families (36%, 25%, and 10%, respectively).
  Evidence (PMID 31160049; Homo sapiens, HEK-293A cell; GPCR-Ga dataset): Here we systematically quantified ligand-induced interactions between 148 GPCRs and all 11 unique G alpha subunit C-termini. For each receptor, we probed chimeric G alpha subunit activation via a transforming growth factor-alpha (TGF alpha) shedding response in HEK293 cells lacking endogenous Gq/11- and G12/13- signaling.   We defined positive coupling if any member of the subfamily scored LogRAi ≥ -1 and negative coupling if all of the members scored LogRAi < -1 (Figure 3A-B). ROC analysis gives AUC = 0.78 (Figure S4A) when considering high-confidence known coupling data and suggested a threshold of LogRAi ≥ -1.0 for defining true couplings.   The score associated to this interaction has a LogRAi ≥ -1.0.
6. GPR34 (Probable G protein-coupled receptor 34) up-regulates the activity of [this protein] by binding.
  Evidence (PMID 31160049; Homo sapiens, HEK-293A cell; GPCR-Ga dataset): Here we systematically quantified ligand-induced interactions between 148 GPCRs and all 11 unique G alpha subunit C-termini. For each receptor, we probed chimeric G alpha subunit activation via a transforming growth factor-alpha (TGF alpha) shedding response in HEK293 cells lacking endogenous Gq/11- and G12/13- signaling.   We defined positive coupling if any member of the subfamily scored LogRAi ≥ -1 and negative coupling if all of the members scored LogRAi < -1 (Figure 3A-B). ROC analysis gives AUC = 0.78 (Figure S4A) when considering high-confidence known coupling data and suggested a threshold of LogRAi ≥ -1.0 for defining true couplings.   The score associated to this interaction has a LogRAi ≥ -1.0.
7. GPR35 (G protein-coupled receptor 35) up-regulates the activity of [this protein] by binding.
  Evidence (PMID 31160049; Homo sapiens, HEK-293A cell; GPCR-Ga dataset): Here we systematically quantified ligand-induced interactions between 148 GPCRs and all 11 unique G alpha subunit C-termini. For each receptor, we probed chimeric G alpha subunit activation via a transforming growth factor-alpha (TGF alpha) shedding response in HEK293 cells lacking endogenous Gq/11- and G12/13- signaling.   We defined positive coupling if any member of the subfamily scored LogRAi ≥ -1 and negative coupling if all of the members scored LogRAi < -1 (Figure 3A-B). ROC analysis gives AUC = 0.78 (Figure S4A) when considering high-confidence known coupling data and suggested a threshold of LogRAi ≥ -1.0 for defining true couplings.   The score associated to this interaction has a LogRAi ≥ -1.0.
8. GPR39 (G protein-coupled receptor 39) up-regulates the activity of [this protein] by binding.
  Evidence (PMID 35302493; Homo sapiens, HEK-293A cell; Subtype(s): GoA, GoB; Source: Bouvier; Cell line: HEK293T (Bouvier); % of 1' G protein subtype (GproteinDb merged): 77%): This study describes the development and validation of a genetically encoded ebBRET-based biosensor platform allowing live-cell mapping of GPCR-G protein coupling preferences covering 12 heterotrimeric G proteins. Profiling of 100 therapeutically relevant human GPCRs resulted in 1500 pathway-specific concentration-response curves and revealed a great diversity of coupling profiles ranging from exquisite selectivity to broad promiscuity.In our dataset, which is the first using unmodified GPCRs and Gα proteins (except for Gs), 29% of the receptors coupled to only one family, whereas others displayed more promiscuity by coupling to 2, 3, or 4 families (36%, 25%, and 10%, respectively).
9. GPR52 (G protein-coupled receptor 52) up-regulates the activity of [this protein] by binding.
  Evidence (PMID 37742189; Homo sapiens, HEK-293A cell; Subtype(s): GoA; Source: Martemyanov; Cell line: HEK293T (Martemyanov); % of 1' G protein subtype (GproteinDb merged): 47%): Here, we quantitatively measure the enzymatic activity of GPCRs in living cells and reveal the G protein selectivity of 124 GPCRs with the exact rank order of their G protein preference. Using this information, we establish a classification of GPCRs by functional selectivity, discover the existence of a G12/13-coupled receptor, G15-coupled receptors, and a variety of subclasses for Gi/o-, Gq-, and Gs-coupled receptors, culminating in development of the predictive algorithm of G protein selectivity.
10. GPR65 (G protein-coupled receptor 65) up-regulates the activity of [this protein] by binding.
  Evidence (PMID 35302493; Homo sapiens, HEK-293A cell; Subtype(s): GoB; Source: Bouvier; Cell line: HEK293T (Bouvier); % of 1' G protein subtype (GproteinDb merged): 74%): This study describes the development and validation of a genetically encoded ebBRET-based biosensor platform allowing live-cell mapping of GPCR-G protein coupling preferences covering 12 heterotrimeric G proteins. Profiling of 100 therapeutically relevant human GPCRs resulted in 1500 pathway-specific concentration-response curves and revealed a great diversity of coupling profiles ranging from exquisite selectivity to broad promiscuity.In our dataset, which is the first using unmodified GPCRs and Gα proteins (except for Gs), 29% of the receptors coupled to only one family, whereas others displayed more promiscuity by coupling to 2, 3, or 4 families (36%, 25%, and 10%, respectively).
11. GPR68 (G protein-coupled receptor 68) up-regulates the activity of [this protein] by binding.
  Evidence (PMID 35302493; Homo sapiens, HEK-293A cell; Subtype(s): GoA, GoB; Source: Bouvier; Cell line: HEK293T (Bouvier); % of 1' G protein subtype (GproteinDb merged): 98%): This study describes the development and validation of a genetically encoded ebBRET-based biosensor platform allowing live-cell mapping of GPCR-G protein coupling preferences covering 12 heterotrimeric G proteins. Profiling of 100 therapeutically relevant human GPCRs resulted in 1500 pathway-specific concentration-response curves and revealed a great diversity of coupling profiles ranging from exquisite selectivity to broad promiscuity.In our dataset, which is the first using unmodified GPCRs and Gα proteins (except for Gs), 29% of the receptors coupled to only one family, whereas others displayed more promiscuity by coupling to 2, 3, or 4 families (36%, 25%, and 10%, respectively).
12. GPR84 (G protein-coupled receptor 84) up-regulates the activity of [this protein] by binding.
  Evidence (PMID 31160049; Homo sapiens, HEK-293A cell; GPCR-Ga dataset): Here we systematically quantified ligand-induced interactions between 148 GPCRs and all 11 unique G alpha subunit C-termini. For each receptor, we probed chimeric G alpha subunit activation via a transforming growth factor-alpha (TGF alpha) shedding response in HEK293 cells lacking endogenous Gq/11- and G12/13- signaling.   We defined positive coupling if any member of the subfamily scored LogRAi ≥ -1 and negative coupling if all of the members scored LogRAi < -1 (Figure 3A-B). ROC analysis gives AUC = 0.78 (Figure S4A) when considering high-confidence known coupling data and suggested a threshold of LogRAi ≥ -1.0 for defining true couplings.   The score associated to this interaction has a LogRAi ≥ -1.0.
13. GRM1 (Metabotropic glutamate receptor 1) up-regulates the activity of [this protein] by binding.
  Evidence (PMID 37742189; Homo sapiens, HEK-293A cell; Subtype(s): GoA; Source: Martemyanov; Cell line: HEK293T (Martemyanov); % of 1' G protein subtype (GproteinDb merged): 85%): Here, we quantitatively measure the enzymatic activity of GPCRs in living cells and reveal the G protein selectivity of 124 GPCRs with the exact rank order of their G protein preference. Using this information, we establish a classification of GPCRs by functional selectivity, discover the existence of a G12/13-coupled receptor, G15-coupled receptors, and a variety of subclasses for Gi/o-, Gq-, and Gs-coupled receptors, culminating in development of the predictive algorithm of G protein selectivity.
14. GRM2 (Metabotropic glutamate receptor 2) up-regulates the activity of [this protein] by binding.
  Evidence (PMID 37742189; Homo sapiens, HEK-293A cell; Subtype(s): GoA, GoB; Source: Bouvier, Martemyanov; Cell line: HEK293T (Bouvier, Martemyanov); % of 1' G protein subtype (GproteinDb merged): 99%): Here, we quantitatively measure the enzymatic activity of GPCRs in living cells and reveal the G protein selectivity of 124 GPCRs with the exact rank order of their G protein preference. Using this information, we establish a classification of GPCRs by functional selectivity, discover the existence of a G12/13-coupled receptor, G15-coupled receptors, and a variety of subclasses for Gi/o-, Gq-, and Gs-coupled receptors, culminating in development of the predictive algorithm of G protein selectivity.
  Evidence (PMID 35302493; Homo sapiens, HEK-293A cell; Subtype(s): GoA, GoB; Source: Bouvier, Martemyanov; Cell line: HEK293T (Bouvier, Martemyanov); % of 1' G protein subtype (GproteinDb merged): 99%): This study describes the development and validation of a genetically encoded ebBRET-based biosensor platform allowing live-cell mapping of GPCR-G protein coupling preferences covering 12 heterotrimeric G proteins. Profiling of 100 therapeutically relevant human GPCRs resulted in 1500 pathway-specific concentration-response curves and revealed a great diversity of coupling profiles ranging from exquisite selectivity to broad promiscuity.In our dataset, which is the first using unmodified GPCRs and Gα proteins (except for Gs), 29% of the receptors coupled to only one family, whereas others displayed more promiscuity by coupling to 2, 3, or 4 families (36%, 25%, and 10%, respectively).
15. GRM3 (Metabotropic glutamate receptor 3) up-regulates the activity of [this protein] by binding.
  Evidence (PMID 37742189; Homo sapiens, HEK-293A cell; Subtype(s): GoA; Source: Martemyanov; Cell line: HEK293T (Martemyanov); % of 1' G protein subtype (GproteinDb merged): 100%): Here, we quantitatively measure the enzymatic activity of GPCRs in living cells and reveal the G protein selectivity of 124 GPCRs with the exact rank order of their G protein preference. Using this information, we establish a classification of GPCRs by functional selectivity, discover the existence of a G12/13-coupled receptor, G15-coupled receptors, and a variety of subclasses for Gi/o-, Gq-, and Gs-coupled receptors, culminating in development of the predictive algorithm of G protein selectivity.
16. GRM4 (Metabotropic glutamate receptor 4) up-regulates the activity of [this protein] by binding.
  Evidence (PMID 37742189; Homo sapiens, HEK-293A cell; Subtype(s): GoA, GoB; Source: Bouvier, Martemyanov; Cell line: HEK293T (Bouvier, Martemyanov); % of 1' G protein subtype (GproteinDb merged): 100%): Here, we quantitatively measure the enzymatic activity of GPCRs in living cells and reveal the G protein selectivity of 124 GPCRs with the exact rank order of their G protein preference. Using this information, we establish a classification of GPCRs by functional selectivity, discover the existence of a G12/13-coupled receptor, G15-coupled receptors, and a variety of subclasses for Gi/o-, Gq-, and Gs-coupled receptors, culminating in development of the predictive algorithm of G protein selectivity.
  Evidence (PMID 35302493; Homo sapiens, HEK-293A cell; Subtype(s): GoA, GoB; Source: Bouvier, Martemyanov; Cell line: HEK293T (Bouvier, Martemyanov); % of 1' G protein subtype (GproteinDb merged): 100%): This study describes the development and validation of a genetically encoded ebBRET-based biosensor platform allowing live-cell mapping of GPCR-G protein coupling preferences covering 12 heterotrimeric G proteins. Profiling of 100 therapeutically relevant human GPCRs resulted in 1500 pathway-specific concentration-response curves and revealed a great diversity of coupling profiles ranging from exquisite selectivity to broad promiscuity.In our dataset, which is the first using unmodified GPCRs and Gα proteins (except for Gs), 29% of the receptors coupled to only one family, whereas others displayed more promiscuity by coupling to 2, 3, or 4 families (36%, 25%, and 10%, respectively).
17. GRM5 (Metabotropic glutamate receptor 5) up-regulates the activity of [this protein] by binding.
  Evidence (PMID 37742189; Homo sapiens, HEK-293A cell; Subtype(s): GoA, GoB; Source: Bouvier, Martemyanov; Cell line: HEK293T (Bouvier, Martemyanov); % of 1' G protein subtype (GproteinDb merged): 93%): Here, we quantitatively measure the enzymatic activity of GPCRs in living cells and reveal the G protein selectivity of 124 GPCRs with the exact rank order of their G protein preference. Using this information, we establish a classification of GPCRs by functional selectivity, discover the existence of a G12/13-coupled receptor, G15-coupled receptors, and a variety of subclasses for Gi/o-, Gq-, and Gs-coupled receptors, culminating in development of the predictive algorithm of G protein selectivity.
  Evidence (PMID 35302493; Homo sapiens, HEK-293A cell; Subtype(s): GoA, GoB; Source: Bouvier, Martemyanov; Cell line: HEK293T (Bouvier, Martemyanov); % of 1' G protein subtype (GproteinDb merged): 93%): This study describes the development and validation of a genetically encoded ebBRET-based biosensor platform allowing live-cell mapping of GPCR-G protein coupling preferences covering 12 heterotrimeric G proteins. Profiling of 100 therapeutically relevant human GPCRs resulted in 1500 pathway-specific concentration-response curves and revealed a great diversity of coupling profiles ranging from exquisite selectivity to broad promiscuity.In our dataset, which is the first using unmodified GPCRs and Gα proteins (except for Gs), 29% of the receptors coupled to only one family, whereas others displayed more promiscuity by coupling to 2, 3, or 4 families (36%, 25%, and 10%, respectively).
18. GRM6 (Metabotropic glutamate receptor 6) up-regulates the activity of [this protein] by binding.
  Evidence (PMID 35302493; Homo sapiens, HEK-293A cell; Subtype(s): GoA, GoB; Source: Bouvier, Martemyanov; Cell line: HEK293T (Bouvier, Martemyanov); % of 1' G protein subtype (GproteinDb merged): 100%): This study describes the development and validation of a genetically encoded ebBRET-based biosensor platform allowing live-cell mapping of GPCR-G protein coupling preferences covering 12 heterotrimeric G proteins. Profiling of 100 therapeutically relevant human GPCRs resulted in 1500 pathway-specific concentration-response curves and revealed a great diversity of coupling profiles ranging from exquisite selectivity to broad promiscuity.In our dataset, which is the first using unmodified GPCRs and Gα proteins (except for Gs), 29% of the receptors coupled to only one family, whereas others displayed more promiscuity by coupling to 2, 3, or 4 families (36%, 25%, and 10%, respectively).
  Evidence (PMID 37742189; Homo sapiens, HEK-293A cell; Subtype(s): GoA, GoB; Source: Bouvier, Martemyanov; Cell line: HEK293T (Bouvier, Martemyanov); % of 1' G protein subtype (GproteinDb merged): 100%): Here, we quantitatively measure the enzymatic activity of GPCRs in living cells and reveal the G protein selectivity of 124 GPCRs with the exact rank order of their G protein preference. Using this information, we establish a classification of GPCRs by functional selectivity, discover the existence of a G12/13-coupled receptor, G15-coupled receptors, and a variety of subclasses for Gi/o-, Gq-, and Gs-coupled receptors, culminating in development of the predictive algorithm of G protein selectivity.
19. GRM7 (Metabotropic glutamate receptor 7) up-regulates the activity of [this protein] by binding.
  Evidence (PMID 37742189; Homo sapiens, HEK-293A cell; Subtype(s): GoA; Source: Martemyanov; Cell line: HEK293T (Martemyanov); % of 1' G protein subtype (GproteinDb merged): 100%): Here, we quantitatively measure the enzymatic activity of GPCRs in living cells and reveal the G protein selectivity of 124 GPCRs with the exact rank order of their G protein preference. Using this information, we establish a classification of GPCRs by functional selectivity, discover the existence of a G12/13-coupled receptor, G15-coupled receptors, and a variety of subclasses for Gi/o-, Gq-, and Gs-coupled receptors, culminating in development of the predictive algorithm of G protein selectivity.
20. GRM8 (Metabotropic glutamate receptor 8) up-regulates the activity of [this protein] by binding.
  Evidence (PMID 37742189; Homo sapiens, HEK-293A cell; Subtype(s): GoA, GoB; Source: Bouvier, Martemyanov; Cell line: HEK293T (Bouvier, Martemyanov); % of 1' G protein subtype (GproteinDb merged): 97%): Here, we quantitatively measure the enzymatic activity of GPCRs in living cells and reveal the G protein selectivity of 124 GPCRs with the exact rank order of their G protein preference. Using this information, we establish a classification of GPCRs by functional selectivity, discover the existence of a G12/13-coupled receptor, G15-coupled receptors, and a variety of subclasses for Gi/o-, Gq-, and Gs-coupled receptors, culminating in development of the predictive algorithm of G protein selectivity.
  Evidence (PMID 35302493; Homo sapiens, HEK-293A cell; Subtype(s): GoA, GoB; Source: Bouvier, Martemyanov; Cell line: HEK293T (Bouvier, Martemyanov); % of 1' G protein subtype (GproteinDb merged): 97%): This study describes the development and validation of a genetically encoded ebBRET-based biosensor platform allowing live-cell mapping of GPCR-G protein coupling preferences covering 12 heterotrimeric G proteins. Profiling of 100 therapeutically relevant human GPCRs resulted in 1500 pathway-specific concentration-response curves and revealed a great diversity of coupling profiles ranging from exquisite selectivity to broad promiscuity.In our dataset, which is the first using unmodified GPCRs and Gα proteins (except for Gs), 29% of the receptors coupled to only one family, whereas others displayed more promiscuity by coupling to 2, 3, or 4 families (36%, 25%, and 10%, respectively).
21. GRPR (Gastrin-releasing peptide receptor) up-regulates the activity of [this protein] by binding.
  Evidence (PMID 37742189; Homo sapiens, HEK-293A cell; Subtype(s): GoA; Source: Martemyanov; Cell line: HEK293T (Martemyanov); % of 1' G protein subtype (GproteinDb merged): 2%): Here, we quantitatively measure the enzymatic activity of GPCRs in living cells and reveal the G protein selectivity of 124 GPCRs with the exact rank order of their G protein preference. Using this information, we establish a classification of GPCRs by functional selectivity, discover the existence of a G12/13-coupled receptor, G15-coupled receptors, and a variety of subclasses for Gi/o-, Gq-, and Gs-coupled receptors, culminating in development of the predictive algorithm of G protein selectivity.
  Evidence (PMID 31160049; Homo sapiens, HEK-293A cell; GPCR-Ga dataset): Here we systematically quantified ligand-induced interactions between 148 GPCRs and all 11 unique G alpha subunit C-termini. For each receptor, we probed chimeric G alpha subunit activation via a transforming growth factor-alpha (TGF alpha) shedding response in HEK293 cells lacking endogenous Gq/11- and G12/13- signaling.   We defined positive coupling if any member of the subfamily scored LogRAi ≥ -1 and negative coupling if all of the members scored LogRAi < -1 (Figure 3A-B). ROC analysis gives AUC = 0.78 (Figure S4A) when considering high-confidence known coupling data and suggested a threshold of LogRAi ≥ -1.0 for defining true couplings.   The score associated to this interaction has a LogRAi ≥ -1.0.
22. HCAR2 (Hydroxycarboxylic acid receptor 2) up-regulates the activity of [this protein] by binding.
  Evidence (PMID 35302493; Homo sapiens, HEK-293A cell; Subtype(s): GoA, GoB; Source: Bouvier; Cell line: HEK293T (Bouvier); % of 1' G protein subtype (GproteinDb merged): 96%): This study describes the development and validation of a genetically encoded ebBRET-based biosensor platform allowing live-cell mapping of GPCR-G protein coupling preferences covering 12 heterotrimeric G proteins. Profiling of 100 therapeutically relevant human GPCRs resulted in 1500 pathway-specific concentration-response curves and revealed a great diversity of coupling profiles ranging from exquisite selectivity to broad promiscuity.In our dataset, which is the first using unmodified GPCRs and Gα proteins (except for Gs), 29% of the receptors coupled to only one family, whereas others displayed more promiscuity by coupling to 2, 3, or 4 families (36%, 25%, and 10%, respectively).
23. HCAR3 (Hydroxycarboxylic acid receptor 3) up-regulates the activity of [this protein] by binding.
  Evidence (PMID 35302493; Homo sapiens, HEK-293A cell; Subtype(s): GoA, GoB; Source: Bouvier; Cell line: HEK293T (Bouvier); % of 1' G protein subtype (GproteinDb merged): 94%): This study describes the development and validation of a genetically encoded ebBRET-based biosensor platform allowing live-cell mapping of GPCR-G protein coupling preferences covering 12 heterotrimeric G proteins. Profiling of 100 therapeutically relevant human GPCRs resulted in 1500 pathway-specific concentration-response curves and revealed a great diversity of coupling profiles ranging from exquisite selectivity to broad promiscuity.In our dataset, which is the first using unmodified GPCRs and Gα proteins (except for Gs), 29% of the receptors coupled to only one family, whereas others displayed more promiscuity by coupling to 2, 3, or 4 families (36%, 25%, and 10%, respectively).
24. HCRTR1 (Orexin/Hypocretin receptor type 1) up-regulates the activity of [this protein] by binding.
  Evidence (PMID 37742189; Homo sapiens, HEK-293A cell; Subtype(s): GoA; Source: Martemyanov; Cell line: HEK293T (Martemyanov); % of 1' G protein subtype (GproteinDb merged): 30%): Here, we quantitatively measure the enzymatic activity of GPCRs in living cells and reveal the G protein selectivity of 124 GPCRs with the exact rank order of their G protein preference. Using this information, we establish a classification of GPCRs by functional selectivity, discover the existence of a G12/13-coupled receptor, G15-coupled receptors, and a variety of subclasses for Gi/o-, Gq-, and Gs-coupled receptors, culminating in development of the predictive algorithm of G protein selectivity.
  Evidence (PMID 31160049; Homo sapiens; GPCR-Ga dataset): Here we systematically quantified ligand-induced interactions between 148 GPCRs and all 11 unique G alpha subunit C-termini. For each receptor, we probed chimeric G alpha subunit activation via a transforming growth factor-alpha (TGF alpha) shedding response in HEK293 cells lacking endogenous Gq/11- and G12/13- signaling.   We defined positive coupling if any member of the subfamily scored LogRAi ≥ -1 and negative coupling if all of the members scored LogRAi < -1 (Figure 3A-B). ROC analysis gives AUC = 0.78 (Figure S4A) when considering high-confidence known coupling data and suggested a threshold of LogRAi ≥ -1.0 for defining true couplings.   The score associated to this interaction has a LogRAi ≥ -1.0.
25. HCRTR2 (Orexin receptor type 2) up-regulates the activity of [this protein] by binding.
  Evidence (PMID 31160049; Homo sapiens, HEK-293A cell; GPCR-Ga dataset): Here we systematically quantified ligand-induced interactions between 148 GPCRs and all 11 unique G alpha subunit C-termini. For each receptor, we probed chimeric G alpha subunit activation via a transforming growth factor-alpha (TGF alpha) shedding response in HEK293 cells lacking endogenous Gq/11- and G12/13- signaling.   We defined positive coupling if any member of the subfamily scored LogRAi ≥ -1 and negative coupling if all of the members scored LogRAi < -1 (Figure 3A-B). ROC analysis gives AUC = 0.78 (Figure S4A) when considering high-confidence known coupling data and suggested a threshold of LogRAi ≥ -1.0 for defining true couplings.   The score associated to this interaction has a LogRAi ≥ -1.0.
  Evidence (PMID 35302493; Homo sapiens, HEK-293A cell; Subtype(s): GoA, GoB; Source: Bouvier, Martemyanov; Cell line: HEK293T (Bouvier, Martemyanov); % of 1' G protein subtype (GproteinDb merged): 83%): This study describes the development and validation of a genetically encoded ebBRET-based biosensor platform allowing live-cell mapping of GPCR-G protein coupling preferences covering 12 heterotrimeric G proteins. Profiling of 100 therapeutically relevant human GPCRs resulted in 1500 pathway-specific concentration-response curves and revealed a great diversity of coupling profiles ranging from exquisite selectivity to broad promiscuity.In our dataset, which is the first using unmodified GPCRs and Gα proteins (except for Gs), 29% of the receptors coupled to only one family, whereas others displayed more promiscuity by coupling to 2, 3, or 4 families (36%, 25%, and 10%, respectively).
  Evidence (PMID 37742189; Homo sapiens, HEK-293A cell; Subtype(s): GoA, GoB; Source: Bouvier, Martemyanov; Cell line: HEK293T (Bouvier, Martemyanov); % of 1' G protein subtype (GproteinDb merged): 83%): Here, we quantitatively measure the enzymatic activity of GPCRs in living cells and reveal the G protein selectivity of 124 GPCRs with the exact rank order of their G protein preference. Using this information, we establish a classification of GPCRs by functional selectivity, discover the existence of a G12/13-coupled receptor, G15-coupled receptors, and a variety of subclasses for Gi/o-, Gq-, and Gs-coupled receptors, culminating in development of the predictive algorithm of G protein selectivity.
26. HRH1 (Histamine H1 receptor) up-regulates the activity of [this protein] by binding.
  Evidence (PMID 37742189; Homo sapiens, HEK-293A cell; Subtype(s): GoA, GoB; Source: Bouvier, Martemyanov; Cell line: HEK293T (Bouvier, Martemyanov); % of 1' G protein subtype (GproteinDb merged): 75%): Here, we quantitatively measure the enzymatic activity of GPCRs in living cells and reveal the G protein selectivity of 124 GPCRs with the exact rank order of their G protein preference. Using this information, we establish a classification of GPCRs by functional selectivity, discover the existence of a G12/13-coupled receptor, G15-coupled receptors, and a variety of subclasses for Gi/o-, Gq-, and Gs-coupled receptors, culminating in development of the predictive algorithm of G protein selectivity.
  Evidence (PMID 35302493; Homo sapiens, HEK-293A cell; Subtype(s): GoA, GoB; Source: Bouvier, Martemyanov; Cell line: HEK293T (Bouvier, Martemyanov); % of 1' G protein subtype (GproteinDb merged): 75%): This study describes the development and validation of a genetically encoded ebBRET-based biosensor platform allowing live-cell mapping of GPCR-G protein coupling preferences covering 12 heterotrimeric G proteins. Profiling of 100 therapeutically relevant human GPCRs resulted in 1500 pathway-specific concentration-response curves and revealed a great diversity of coupling profiles ranging from exquisite selectivity to broad promiscuity.In our dataset, which is the first using unmodified GPCRs and Gα proteins (except for Gs), 29% of the receptors coupled to only one family, whereas others displayed more promiscuity by coupling to 2, 3, or 4 families (36%, 25%, and 10%, respectively).
  Evidence (PMID 31160049; Homo sapiens, HEK-293A cell; GPCR-Ga dataset): Here we systematically quantified ligand-induced interactions between 148 GPCRs and all 11 unique G alpha subunit C-termini. For each receptor, we probed chimeric G alpha subunit activation via a transforming growth factor-alpha (TGF alpha) shedding response in HEK293 cells lacking endogenous Gq/11- and G12/13- signaling.   We defined positive coupling if any member of the subfamily scored LogRAi ≥ -1 and negative coupling if all of the members scored LogRAi < -1 (Figure 3A-B). ROC analysis gives AUC = 0.78 (Figure S4A) when considering high-confidence known coupling data and suggested a threshold of LogRAi ≥ -1.0 for defining true couplings.   The score associated to this interaction has a LogRAi ≥ -1.0.
27. HRH2 (Histamine H2 receptor) up-regulates the activity of [this protein] by binding.
  Evidence (PMID 31160049; Homo sapiens, HEK-293A cell; GPCR-Ga dataset): Here we systematically quantified ligand-induced interactions between 148 GPCRs and all 11 unique G alpha subunit C-termini. For each receptor, we probed chimeric G alpha subunit activation via a transforming growth factor-alpha (TGF alpha) shedding response in HEK293 cells lacking endogenous Gq/11- and G12/13- signaling.   We defined positive coupling if any member of the subfamily scored LogRAi ≥ -1 and negative coupling if all of the members scored LogRAi < -1 (Figure 3A-B). ROC analysis gives AUC = 0.78 (Figure S4A) when considering high-confidence known coupling data and suggested a threshold of LogRAi ≥ -1.0 for defining true couplings.   The score associated to this interaction has a LogRAi ≥ -1.0.
  Evidence (PMID 35302493; Homo sapiens, HEK-293A cell; Subtype(s): GoA, GoB; Source: Bouvier; Cell line: HEK293T (Bouvier); % of 1' G protein subtype (GproteinDb merged): 58%): This study describes the development and validation of a genetically encoded ebBRET-based biosensor platform allowing live-cell mapping of GPCR-G protein coupling preferences covering 12 heterotrimeric G proteins. Profiling of 100 therapeutically relevant human GPCRs resulted in 1500 pathway-specific concentration-response curves and revealed a great diversity of coupling profiles ranging from exquisite selectivity to broad promiscuity.In our dataset, which is the first using unmodified GPCRs and Gα proteins (except for Gs), 29% of the receptors coupled to only one family, whereas others displayed more promiscuity by coupling to 2, 3, or 4 families (36%, 25%, and 10%, respectively).
28. HRH3 (Histamine H3 receptor) up-regulates the activity of [this protein] by binding.
  Evidence (PMID 31160049; Homo sapiens, HEK-293A cell; GPCR-Ga dataset): Here we systematically quantified ligand-induced interactions between 148 GPCRs and all 11 unique G alpha subunit C-termini. For each receptor, we probed chimeric G alpha subunit activation via a transforming growth factor-alpha (TGF alpha) shedding response in HEK293 cells lacking endogenous Gq/11- and G12/13- signaling.   We defined positive coupling if any member of the subfamily scored LogRAi ≥ -1 and negative coupling if all of the members scored LogRAi < -1 (Figure 3A-B). ROC analysis gives AUC = 0.78 (Figure S4A) when considering high-confidence known coupling data and suggested a threshold of LogRAi ≥ -1.0 for defining true couplings.   The score associated to this interaction has a LogRAi ≥ -1.0.
  Evidence (PMID 37742189; Homo sapiens, HEK-293A cell; Subtype(s): GoA; Source: Martemyanov; Cell line: HEK293T (Martemyanov); % of 1' G protein subtype (GproteinDb merged): 100%): Here, we quantitatively measure the enzymatic activity of GPCRs in living cells and reveal the G protein selectivity of 124 GPCRs with the exact rank order of their G protein preference. Using this information, we establish a classification of GPCRs by functional selectivity, discover the existence of a G12/13-coupled receptor, G15-coupled receptors, and a variety of subclasses for Gi/o-, Gq-, and Gs-coupled receptors, culminating in development of the predictive algorithm of G protein selectivity.
29. HTR1A (5-hydroxytryptamine receptor 1A) up-regulates the activity of [this protein] by binding.
  Evidence (PMID 31160049; Homo sapiens; GPCR-Ga dataset): Here we systematically quantified ligand-induced interactions between 148 GPCRs and all 11 unique G alpha subunit C-termini. For each receptor, we probed chimeric G alpha subunit activation via a transforming growth factor-alpha (TGF alpha) shedding response in HEK293 cells lacking endogenous Gq/11- and G12/13- signaling.   We defined positive coupling if any member of the subfamily scored LogRAi ≥ -1 and negative coupling if all of the members scored LogRAi < -1 (Figure 3A-B). ROC analysis gives AUC = 0.78 (Figure S4A) when considering high-confidence known coupling data and suggested a threshold of LogRAi ≥ -1.0 for defining true couplings.   The score associated to this interaction has a LogRAi ≥ -1.0.
  Evidence (PMID 37742189; Homo sapiens, HEK-293A cell; Subtype(s): GoA, GoB; Source: Bouvier, Martemyanov; Cell line: HEK293T (Bouvier, Martemyanov); % of 1' G protein subtype (GproteinDb merged): 100%): Here, we quantitatively measure the enzymatic activity of GPCRs in living cells and reveal the G protein selectivity of 124 GPCRs with the exact rank order of their G protein preference. Using this information, we establish a classification of GPCRs by functional selectivity, discover the existence of a G12/13-coupled receptor, G15-coupled receptors, and a variety of subclasses for Gi/o-, Gq-, and Gs-coupled receptors, culminating in development of the predictive algorithm of G protein selectivity.
  Evidence (PMID 35302493; Homo sapiens, HEK-293A cell; Subtype(s): GoA, GoB; Source: Bouvier, Martemyanov; Cell line: HEK293T (Bouvier, Martemyanov); % of 1' G protein subtype (GproteinDb merged): 100%): This study describes the development and validation of a genetically encoded ebBRET-based biosensor platform allowing live-cell mapping of GPCR-G protein coupling preferences covering 12 heterotrimeric G proteins. Profiling of 100 therapeutically relevant human GPCRs resulted in 1500 pathway-specific concentration-response curves and revealed a great diversity of coupling profiles ranging from exquisite selectivity to broad promiscuity.In our dataset, which is the first using unmodified GPCRs and Gα proteins (except for Gs), 29% of the receptors coupled to only one family, whereas others displayed more promiscuity by coupling to 2, 3, or 4 families (36%, 25%, and 10%, respectively).
30. HTR1B (5-hydroxytryptamine receptor 1B) up-regulates the activity of [this protein] by binding.
  Evidence (PMID 31160049; Homo sapiens, HEK-293A cell; GPCR-Ga dataset): Here we systematically quantified ligand-induced interactions between 148 GPCRs and all 11 unique G alpha subunit C-termini. For each receptor, we probed chimeric G alpha subunit activation via a transforming growth factor-alpha (TGF alpha) shedding response in HEK293 cells lacking endogenous Gq/11- and G12/13- signaling.   We defined positive coupling if any member of the subfamily scored LogRAi ≥ -1 and negative coupling if all of the members scored LogRAi < -1 (Figure 3A-B). ROC analysis gives AUC = 0.78 (Figure S4A) when considering high-confidence known coupling data and suggested a threshold of LogRAi ≥ -1.0 for defining true couplings.   The score associated to this interaction has a LogRAi ≥ -1.0.
  Evidence (PMID 37742189; Homo sapiens, HEK-293A cell; Subtype(s): GoA, GoB; Source: Bouvier, Martemyanov; Cell line: HEK293T (Bouvier, Martemyanov); % of 1' G protein subtype (GproteinDb merged): 100%): Here, we quantitatively measure the enzymatic activity of GPCRs in living cells and reveal the G protein selectivity of 124 GPCRs with the exact rank order of their G protein preference. Using this information, we establish a classification of GPCRs by functional selectivity, discover the existence of a G12/13-coupled receptor, G15-coupled receptors, and a variety of subclasses for Gi/o-, Gq-, and Gs-coupled receptors, culminating in development of the predictive algorithm of G protein selectivity.
  Evidence (PMID 35302493; Homo sapiens, HEK-293A cell; Subtype(s): GoA, GoB; Source: Bouvier, Martemyanov; Cell line: HEK293T (Bouvier, Martemyanov); % of 1' G protein subtype (GproteinDb merged): 100%): This study describes the development and validation of a genetically encoded ebBRET-based biosensor platform allowing live-cell mapping of GPCR-G protein coupling preferences covering 12 heterotrimeric G proteins. Profiling of 100 therapeutically relevant human GPCRs resulted in 1500 pathway-specific concentration-response curves and revealed a great diversity of coupling profiles ranging from exquisite selectivity to broad promiscuity.In our dataset, which is the first using unmodified GPCRs and Gα proteins (except for Gs), 29% of the receptors coupled to only one family, whereas others displayed more promiscuity by coupling to 2, 3, or 4 families (36%, 25%, and 10%, respectively).
31. HTR1D (5-hydroxytryptamine receptor 1D) up-regulates the activity of [this protein] by binding.
  Evidence (PMID 37742189; Homo sapiens, HEK-293A cell; Subtype(s): GoA, GoB; Source: Bouvier, Martemyanov; Cell line: HEK293T (Bouvier, Martemyanov); % of 1' G protein subtype (GproteinDb merged): 97%): Here, we quantitatively measure the enzymatic activity of GPCRs in living cells and reveal the G protein selectivity of 124 GPCRs with the exact rank order of their G protein preference. Using this information, we establish a classification of GPCRs by functional selectivity, discover the existence of a G12/13-coupled receptor, G15-coupled receptors, and a variety of subclasses for Gi/o-, Gq-, and Gs-coupled receptors, culminating in development of the predictive algorithm of G protein selectivity.
  Evidence (PMID 35302493; Homo sapiens, HEK-293A cell; Subtype(s): GoA, GoB; Source: Bouvier, Martemyanov; Cell line: HEK293T (Bouvier, Martemyanov); % of 1' G protein subtype (GproteinDb merged): 97%): This study describes the development and validation of a genetically encoded ebBRET-based biosensor platform allowing live-cell mapping of GPCR-G protein coupling preferences covering 12 heterotrimeric G proteins. Profiling of 100 therapeutically relevant human GPCRs resulted in 1500 pathway-specific concentration-response curves and revealed a great diversity of coupling profiles ranging from exquisite selectivity to broad promiscuity.In our dataset, which is the first using unmodified GPCRs and Gα proteins (except for Gs), 29% of the receptors coupled to only one family, whereas others displayed more promiscuity by coupling to 2, 3, or 4 families (36%, 25%, and 10%, respectively).
  Evidence (PMID 31160049; Homo sapiens, HEK-293A cell; GPCR-Ga dataset): Here we systematically quantified ligand-induced interactions between 148 GPCRs and all 11 unique G alpha subunit C-termini. For each receptor, we probed chimeric G alpha subunit activation via a transforming growth factor-alpha (TGF alpha) shedding response in HEK293 cells lacking endogenous Gq/11- and G12/13- signaling.   We defined positive coupling if any member of the subfamily scored LogRAi ≥ -1 and negative coupling if all of the members scored LogRAi < -1 (Figure 3A-B). ROC analysis gives AUC = 0.78 (Figure S4A) when considering high-confidence known coupling data and suggested a threshold of LogRAi ≥ -1.0 for defining true couplings.   The score associated to this interaction has a LogRAi ≥ -1.0.
32. HTR1E (5-hydroxytryptamine receptor 1E) up-regulates the activity of [this protein] by binding.
  Evidence (PMID 31160049; Homo sapiens, HEK-293A cell; GPCR-Ga dataset): Here we systematically quantified ligand-induced interactions between 148 GPCRs and all 11 unique G alpha subunit C-termini. For each receptor, we probed chimeric G alpha subunit activation via a transforming growth factor-alpha (TGF alpha) shedding response in HEK293 cells lacking endogenous Gq/11- and G12/13- signaling.   We defined positive coupling if any member of the subfamily scored LogRAi ≥ -1 and negative coupling if all of the members scored LogRAi < -1 (Figure 3A-B). ROC analysis gives AUC = 0.78 (Figure S4A) when considering high-confidence known coupling data and suggested a threshold of LogRAi ≥ -1.0 for defining true couplings.   The score associated to this interaction has a LogRAi ≥ -1.0.
  Evidence (PMID 37742189; Homo sapiens, HEK-293A cell; Subtype(s): GoA; Source: Martemyanov; Cell line: HEK293T (Martemyanov); % of 1' G protein subtype (GproteinDb merged): 100%): Here, we quantitatively measure the enzymatic activity of GPCRs in living cells and reveal the G protein selectivity of 124 GPCRs with the exact rank order of their G protein preference. Using this information, we establish a classification of GPCRs by functional selectivity, discover the existence of a G12/13-coupled receptor, G15-coupled receptors, and a variety of subclasses for Gi/o-, Gq-, and Gs-coupled receptors, culminating in development of the predictive algorithm of G protein selectivity.

Regulated entity: GNAO1 (part 3 of 5)
Identifier: P09471
Protein name: Guanine nucleotide-binding protein G(o) subunit alpha